3 reactions in ModelSEED biochemistry, ordered through shared intermediates.

1. rxn20745 | FRD | Fumarate + Menaquinols <=> Succinate + Menaquinones | EC 1.3.5.4
2. rxn26317 | RXN0-5388.c | NADH + H+ + Menaquinones <=> NAD + Menaquinols | EC 1.6.5.-
3. rxn47398 | unnamed reaction | NADH [inside] + 5 H+ [inside] + Menaquinones [inside] <=> NAD [inside] + 4 H+ [outside] + Menaquinols [inside]

Name of this MetaCyc pathway: NADH to fumarate electron transfer
Classes: Electron Transfer; Anaerobic Respiration; ; Generation of Precursor Metabolite and Energy; Degradation/Utilization/Assimilation